# Hyperimmunoglobulin M syndrome
Organism: Homo sapiens
Source: DisGeNet, disease

Members (3):
AICDA, CD40, UNG